Organism: Homo sapiens
Source: miRTarBase
Content: experimentally tested microRNA to target interactions; genes are those of the organism named

Repressed targets with strong evidence (6):
- CXCR4 (C-X-C motif chemokine receptor 4): ChIP-seq, Immunohistochemistry, In situ hybridization, Luciferase reporter assay, qRT-PCR, Western blot, Immunoprecipitaion (site 5'TTTTTCAGATATAAAAGACTGAC3', 5'TTTTTCAGATATAAATCTGACAC3'); Luciferase reporter assay, qRT-PCR, Western blot; PMID 26404566, 26082201
- G3BP1 (G3BP stress granule assembly factor 1): PAR-CLIP, luciferasereporterassay, westernblotting, qrt-pcr; PMID 33579337
- HULC (hepatocellular carcinoma up-regulated long non-coding RNA): Luciferase reporter assay, Western blotting, Microarray, qRT-PCR; PMID 32656089
- KRAS (KRas proto-oncogene, GTPase): Luciferase reporter assay, Western blot (site UCCCUGUGUGUCUGACCU, UAGUCUCCCUGUGUGUCUGACCU); PMID 22016468
- LAMC2 (laminin subunit gamma 2): Immunofluorescence, Immunohistochemistry, Luciferase reporter assay, qRT-PCR, Western blot; PMID 28252644
- PLAUR (plasminogen activator, urokinase receptor): Luciferase reporter assay, qRT-PCR, Western blot; PMID 26082201

Weak evidence from HITS-CLIP, PMID 19536157 (8):
- LRRC42 (leucine rich repeat containing 42)
- PCYT1A (phosphate cytidylyltransferase 1A, choline)
- CYCS (cytochrome c, somatic)
- TENM4 (teneurin transmembrane protein 4)
- PTK6 (protein tyrosine kinase 6)
- SURF6 (surfeit 6)
- HEBP2 (heme binding protein 2)
- BEND6 (BEN domain containing 6)

Weak evidence from HITS-CLIP, PMID 22927820 (1):
SEPTIN6

Weak evidence from HITS-CLIP, PMID 23313552 (9):
- ASB16 (ankyrin repeat and SOCS box containing 16)
- FBRS (fibrosin)
- HAUS5 (HAUS augmin like complex subunit 5)
- NCR3LG1 (natural killer cell cytotoxicity receptor 3 ligand 1)
- PPP1R2 (protein phosphatase 1 regulatory inhibitor subunit 2)
- RPP25 (ribonuclease P/MRP subunit p25)
- SLC25A34 (solute carrier family 25 member 34)
- SLCO3A1 (solute carrier organic anion transporter family member 3A1)
- TM4SF1 (transmembrane 4 L six family member 1)

Weak evidence from HITS-CLIP, PMID 23824327 (33):
RORA, TESMIN, FBXL20, B3GALT5, TIMM29, FCHSD1, FGF9, ZNF844, SERF1B, ZNF195, NUFIP2, BKGD, ZBTB3, CCDC141, MANEAL, TFDP2, DLEU1, CEP76, PLEKHM3, NOL10, KCNN3, DISC1, UNC5B, TMEM242, CAMK4,
SALL1, SERF1A, PHF1, HCAR1, NEK8, CDK2, OLFML2A, APOLD1

Weak evidence from HITS-CLIP, PMID 27418678 (1):
- PLAAT3 (phospholipase A and acyltransferase 3)

Weak evidence from PAR-CLIP, PMID 20371350 (5):
- GLO1 (glyoxalase I)
- PMAIP1 (phorbol-12-myristate-13-acetate-induced protein 1)
- RPS26 (ribosomal protein S26)
- SCP2 (sterol carrier protein 2)
- TMC5 (transmembrane channel like 5)

Weak evidence from PAR-CLIP, PMID 21572407 (4):
TRIM37, MORC3, ANKS1A, TXLNG

Weak evidence from PAR-CLIP, PMID 22012620 (7):
ARL8B, MRPS10, CCN1, AAK1, KRTAP13-2, PROX2, H2BC5

Weak evidence from PAR-CLIP, PMID 23446348 (8):
CRKL, MTRNR2L7, RTL8A, SERBP1, SESN2, SESN3, WASL, ZBTB18

Weak evidence from PAR-CLIP, PMID 23592263 (10):
- LZIC (leucine zipper and CTNNBIP1 domain containing)
- SRSF3 (serine and arginine rich splicing factor 3)
- FRS2 (fibroblast growth factor receptor substrate 2)
- SRSF1 (serine and arginine rich splicing factor 1)
- MIMS1 (mitochondrial inner membrane structural 1)
- VMP1 (vacuole membrane protein 1)
- CCDC86 (coiled-coil domain containing 86)
- GTPBP2 (GTP binding protein 2)
- KLHL28 (kelch like family member 28)
- TP53 (tumor protein p53)

Weak evidence from PAR-CLIP, PMID 24398324 (3):
AP1G1, GIGYF1, MYC

Weak evidence from PAR-CLIP, PMID 26701625 (1):
- SAMD4B (sterile alpha motif domain containing 4B)

Weak evidence from PAR-CLIP, PMID 27292025 (12):
- ABHD12 (abhydrolase domain containing 12, lysophospholipase)
- ALDOA (aldolase, fructose-bisphosphate A)
- AOPEP (aminopeptidase O (putative))
- ATOX1 (antioxidant 1 copper chaperone)
- GPN2 (GPN-loop GTPase 2)
- KLHL7 (kelch like family member 7)
- PALM2AKAP2 (PALM2 and AKAP2 fusion)
- RTCB (RNA 2',3'-cyclic phosphate and 5'-OH ligase)
- SERINC3 (serine incorporator 3)
- SPPL2A (signal peptide peptidase like 2A)
- THAP6 (THAP domain containing 6)
- ZNF578 (zinc finger protein 578)

microRNA: hsa-miR-622
